# MRN-TRRAP complex (MRE11A-RAD50-NBN-TRRAP complex)

Organism: Homo sapiens
Source: CORUM
Cell line: HeLa cells
Purification: coimmunoprecipitation; mass spectrometry studies of complexes
Reference: PMID 16382133

TRRAP-depleted extracts show a reduced nonhomologous DNA end-joining activity in vitro. TRRAP may function as a molecular link between DSB signaling, repair, and chromatin remodeling.

Subunits (4):
- MRE11 (MRE11 double strand break repair nuclease): Double-strand break repair protein MRE11
- NBN (nibrin): Nibrin
- RAD50 (RAD50 double strand break repair protein): DNA repair protein RAD50
- TRRAP (transformation/transcription domain associated protein): Transformation/transcription domain-associated protein

Functions: cell cycle checkpoint signaling; DNA binding; nucleus; DNA repair; DNA catabolic process; DNA damage response
